Text mining of the figure suggests these Homo sapiens genes: NPY, AGRP, GPR83, GPR171, MC4R, POMC, PC

Caption: multiple neuropeptides and receptors regulate the activity of neurons in feeding circuits. Activation of the NPY/AgRP neuron (pink) or POMC neuron (blue) leads to the release of a number of neuropeptides. NPY functions as an agonist of Y1-Y5 receptors (). ProSAAS-derived b-LEN is an agonist of GPR171 () and PEN is an agonist of GPR83 (). AgRP is an antagonist/inverse agonist of MC4R signaling through G proteins but is an agonist at MC4R receptors through the ERK1/2 pathway (). POMC-derived αMSH is an agonist of MC4R, as well as other melanocortin receptors (). Another POMC-derived peptide, β-endorphin 1-31 (β-End) is an agonist at mu opioid receptors (MOR) and also delta opioid receptors. β-endorphin peptides can be N-terminally acetylated, which eliminates their ability to bind to opioid receptors (). CART is thought to mediate its effects through interaction with a G protein-coupled receptor, but the receptor has not been identified (; ; ; ). Other peptides derived from proNPY, AgRP, proSAAS, POMC, and CART (or additional precursors) can potentially activate a distinct set of receptors indicated here by ‘?’. In this schematic, peptides derived from the same neuropeptide precursor are shown to be released from the same nerve terminal although this may not always be the case; recently it was reported that αMSH and β-End are differentially expressed and released (), and N-terminally-derived proSAAS peptides (i.e. SAAS) are sorted into distinct vesicles from PEN and b-LEN (). In this diagram, multiple receptors are shown on the same post-synaptic cell, with activation of the various receptors leading to activation/inhibition of the various signaling cascades resulting in cross-talk among the second messenger systems in the postsynaptic neuron (green). In feeding circuits, specific neurons are likely to express only a subset of the indicated receptors, as well as receptors for classical neurotransmitters like GABA (not shown).
Paper: Orphan neuropeptides and receptors: Novel therapeutic targets. Lloyd D. Fricker, et al. Pharmacol Ther. ;185:26-33. PMC5899030, F3
Pathway figure: multiple neuropeptides and receptors regulate the activity of neurons in feeding circuits
